Reaction catalysed:
- 2,6-dihydroxypyridine + NADH + O2 + H(+) = 2,3,6-trihydroxypyridine + NAD(+) + H2O
Rhea reactions: 2,6-dihydroxypyridine + NADH + O2 + H(+) = 2,3,6-trihydroxypyridine + NAD(+) + H2O (RHEA:16917)
Cofactors recorded on its proteins: FAD (1)
Pathways recorded on its proteins:
- Alkaloid degradation; nicotine degradation (1)

Swiss-Prot proteins (1 in 1 organisms):
- Paenarthrobacter nicotinovorans (Arthrobacter nicotinovorans): dhpH (Q93NG3)

This is EC 1.14.13.10, 2,6-dihydroxypyridine 3-monooxygenase.
Class: Oxidoreductases (EC 1.-.-.-) > Acting on paired donors, with incorporation or reduction of molecular oxygen. The oxygen incorporated need not be derived from O2 (EC 1.14.-.-) > With NADH or NADPH as one donor, and incorporation of one atom of oxygen (EC 1.14.13.-)
